Pathway figure: Interaction of Leptospira interrogans with the innate immune system
Paper: Phagocyte Escape of Leptospira: The Role of TLRs and NLRs. Ignacio Santecchia, et al. Front Immunol. 2020;11:571816. PMC7573490, F4
Candidate Homo sapiens genes, from OCR of the figure and alias matching: TLR5, TLR4, TLR1, TLR2, MYD88, NLRP3, NOD1, NOD2, IL1B

Caption: Interaction of Leptospira interrogans with the innate immune system. (A) L. interrogans are diderm bacteria. Their cell wall is composed of an inner membrane (IM) and an outer membrane (OM) containing lipopolysaccharide (LPS). In between the membranes, the periplasmic space (PS) contains the peptidoglycan (PG) layer, the periplasmic flagella (PF) that extends from each pole of the cell inside the PS and lipoproteins such as LipL32. Notably, leptospires contain in their OM a broad repertoire of lipoproteins and a glycolipoprotein (GLP) (). (B) Host cells have a variety of mechanisms to detect microbes. One of them involves a subset of receptors collectively known as pattern recognition receptors (PRRs) that sense conserved and ubiquitously expressed microbial components. The latter are known as microbial-associated molecular patterns (MAMPs). Recognition of MAMPs by PRRs triggers the immune response. In blue, leptospiral MAMPs and MAMP sensing in human (left side panel) and mouse (right side panel) cells are shown. TLR2 is the main receptor for sensing leptospires, which is common in humans and mice. TLR2 heterodimerizes with TLR1 and detects triacylated lipoproteins. A major difference between sensitive humans and resistant mice is the specific sensing of the leptospiral LPS (), a major leptospiral MAMP and virulence factor (). Mouse TLR4 but not human TLR4 is able to detect it (–). However, the stimulation of mouse TLR4 by leptospiral LPS is only partial, since only the MyD88 pathway but not the TRIF pathway is activated. This results in only minimal production of antimicrobial components such as nitric oxide (). Due to the presence of PF in leptospires, live leptospires also escape TLR5 recognition. However, once leptospires are killed by antimicrobial peptides that expose PF, leptospiral flagellins are recognized by human (and bovine) TLR5 but not by mouse TLR5 (). Leptospires have been described to induce activation of the NLRP3 inflammasome in both humans and mice. In mice, activation of the inflammasome requires 2-step signaling involving LPS and lipoprotein signaling through TLR4 and TLR2, respectively, in combination with the downregulation of a Na/K pump (a danger signal) by GLP (). In humans, NLRP3 activation is mediated by bacteria-induced ROS (). Finally, PG from leptospires escapes host recognition by NOD1 and NOD2 due to the lipoprotein LipL21, which is tightly attached to the PG. In addition, human but not murine NOD1 can detect leptospiral PG in the absence of LipL21 ().
